Organism: Xenopus laevis
Source: iPTMnet
Note: the organism is that of the substrates

Substrates (phosphorylation sites) (1):
- fbxo43.L (F-box protein 43 L homeolog): T195 (UniProt); PMID 16127448

Enzyme: CaMK2
